1,7-dimethylxanthine
Homo sapiens, Comparative Toxicogenomics Database, MeSH C021183

1,7-dimethylxanthine results in decreased expression of mRNA:
- HSD11B2 (PMID 22701600)

Interactions in context:
- ADORA2B mutant form inhibits the reaction [1,7-dimethylxanthine results in decreased expression of and results in decreased activity of HSD11B2 protein] (PMID 22701600)
- ADORA2B mutant form inhibits the reaction [1,7-dimethylxanthine results in decreased expression of HSD11B2 mRNA] (PMID 22701600)
- CYP1A2 protein affects the metabolism of 1,7-dimethylxanthine (PMID 1302044)
- [CYP1A2 protein binds to and results in increased metabolism of Caffeine] which results in increased chemical synthesis of 1,7-dimethylxanthine (PMID 31132250)
- CYP1A2 protein results in increased chemical synthesis of 1,7-dimethylxanthine (PMID 1302044)
- CYP1A2 protein results in increased hydroxylation of 1,7-dimethylxanthine (PMID 15980104)
- CYP1A2 protein results in increased metabolism of 1,7-dimethylxanthine (PMID 19215233)
- [CYP1A2 protein results in increased metabolism of 1,7-dimethylxanthine] which results in increased chemical synthesis of 1-methylxanthine (PMID 19215233)
- [CYP1A2 protein results in increased metabolism of Caffeine] which results in increased chemical synthesis of 1,7-dimethylxanthine (PMID 19215233)
- CYP2A6 protein affects the metabolism of and results in increased activity of 1,7-dimethylxanthine (PMID 12505289)
- CYP2A6 protein polymorphism results in increased hydroxylation of 1,7-dimethylxanthine (PMID 15980104)
- CYP2A6 protein results in increased hydroxylation of 1,7-dimethylxanthine (PMID 15980104)
- CYP2A6 protein results in increased metabolism of 1,7-dimethylxanthine (PMID 17916905, 19215233)
- [CYP2A6 protein results in increased metabolism of 1,7-dimethylxanthine] which results in increased chemical synthesis of 1,7-dimethyluric acid (PMID 19215233)
- 1,7-dimethylxanthine results in decreased expression of and results in decreased activity of HSD11B2 protein (PMID 22701600)
- Colforsin inhibits the reaction [1,7-dimethylxanthine results in decreased expression of and results in decreased activity of HSD11B2 protein] (PMID 22701600)
- Colforsin inhibits the reaction [1,7-dimethylxanthine results in decreased expression of HSD11B2 mRNA] (PMID 22701600)
- 1,7-dimethylxanthine inhibits the reaction [lipopolysaccharide, E coli O55-B5 results in increased expression of IL6 protein] (PMID 19962977)
- NAT2 protein results in increased metabolism of 1,7-dimethylxanthine (PMID 19215233)
- [NAT2 protein results in increased metabolism of 1,7-dimethylxanthine] which results in increased chemical synthesis of 5-acetylamino-6-formylamino-3-methyluracil (PMID 19215233)
- 1,7-dimethylxanthine inhibits the reaction [lipopolysaccharide, E coli O55-B5 results in increased expression of TNF protein] (PMID 19962977)

Effects on cell and tissue processes:
- 1,7-dimethylxanthine affects regulation of blood pressure, in Cardiovascular System (PMID 8529334)
- [Methylcholanthrene results in increased xenobiotic catabolic process] which results in increased chemical synthesis of 1,7-dimethylxanthine, in Hepatocytes, Spheroids, Cellular (PMID 27917125)
- [[Quercetin affects xenobiotic catabolic process] which affects the metabolism of Caffeine] which results in decreased abundance of 1,7-dimethylxanthine, in Plasma (PMID 19215233)
- [[Quercetin affects xenobiotic catabolic process] which affects the metabolism of Caffeine] which results in decreased abundance of 1,7-dimethylxanthine, in Urine (PMID 19215233)
- [Rifampin results in increased xenobiotic catabolic process] which results in increased chemical synthesis of 1,7-dimethylxanthine, in Hepatocytes, Cell Line, Tumor (PMID 27917125)
- [Rifampin results in increased xenobiotic catabolic process] which results in increased chemical synthesis of 1,7-dimethylxanthine, in Hepatocytes, Cells, Cultured (PMID 27917125)
